Acute Coronary Syndrome
Organism: Homo sapiens
Source: DisGeNet, disease

Members (33):
ACTG1, ARHGDIB, CAPZB, CKB, CKM, CRP, ENO1, FASN, GAPDH, GSN, GSTP1, HSPA8, HSPD1, IL6, ITGB3, LDHB, MMP9, PAPPA, PDIA3, PON1, PSMB1, RAB7B, SERPINC1, SOD2, TLR4, TNF, TNNI3, TNNT2, TPM4, TUBA1C, TUBB1, VCL, VIM